EIF4EBP3
Type: protein
Organism: Homo sapiens
Identifier: O60516
Protein name: Eukaryotic translation initiation factor 4E-binding protein 3

Curated causal relations that act on it:
MTOR (Serine/threonine-protein kinase mTOR) up-regulates EIF4EBP3 by phosphorylation.
  Evidence (PMID 14967450; Homo sapiens): While promoting initiation of protein translation through mtor, eukaryoticinitiation factor 4e, and the ribosomal p70-s6 kinase.